Left side:
- 2-methylpropenoyl-CoA [methacrylyl-CoA(4−)]: CHEBI:62500; formula C25H36N7O17P3S, charge -4; SMILES C=C(C)C(=O)SCCNC(=O)CCNC(=O)[C@H](O)C(C)(C)COP(=O)([O-])OP(=O)([O-])OC[C@H]1O[C@@H](n2cnc3c(N)ncnc32)[C@H](O)[C@@H]1OP(=O)([O-])[O-]
- L-lysyl-[protein]: GENERIC:9752; reactive part L-lysine residue (CHEBI:29969)
Right side:
- N(6)-methacrylyl-L-lysyl-[protein]: GENERIC:20156; reactive part N(6)-(2-methylpropenoyl)-L-lysine residue (CHEBI:233147)
- CoA [coenzyme A(4−)]: CHEBI:57287; formula C21H32N7O16P3S, charge -4; SMILES CC(C)(COP(=O)([O-])OP(=O)([O-])OC[C@H]1O[C@@H](n2cnc3c(N)ncnc32)[C@H](O)[C@@H]1OP(=O)([O-])[O-])[C@@H](O)C(=O)NCCC(=O)NCCS
- H(+) [hydron]: CHEBI:15378; formula H, charge 1; SMILES [H+]
Reaction SMILES (left to right): C=C(C)C(=O)SCCNC(=O)CCNC(=O)[C@H](O)C(C)(C)COP(=O)([O-])OP(=O)([O-])OC[C@H]1O[C@@H](N2C=NC3=C2N=CN=C3N)[C@H](O)[C@@H]1OP(=O)([O-])[O-].*N[C@@H](CCCC[NH3+])C(*)=O>>*N[C@@H](CCCCNC(=O)C(=C)C)C(*)=O.CC(C)(COP(=O)([O-])OP(=O)([O-])OC[C@H]1O[C@@H](N2C=NC3=C2N=CN=C3N)[C@H](O)[C@@H]1OP(=O)([O-])[O-])[C@@H](O)C(=O)NCCC(=O)NCCS.[H+]
Status: approved, chemically balanced.

Enzymes curated in Swiss-Prot (3 proteins, 3 organisms):
- Homo sapiens (Human): HAT1, Histone acetyltransferase type B catalytic subunit (O14929; physiological direction left-to-right; experimental; PMID:34961760)
- Mus musculus (Mouse): Hat1, Histone acetyltransferase type B catalytic subunit (Q8BY71; physiological direction left-to-right; by similarity)
- Rattus norvegicus (Rat): Hat1, Histone acetyltransferase type B catalytic subunit (Q5M939; physiological direction left-to-right; by similarity)

Literature: PMID:34961760

These participants make up RHEA:83547: 2-methylpropenoyl-CoA + L-lysyl-[protein] = N(6)-methacrylyl-L-lysyl-[protein] + CoA + H(+)
Specific form of: an acyl-CoA + L-lysyl-[protein] = N(6)-acyl-L-lysyl-[protein] + CoA + H(+) (RHEA:53916)
